Tnip1 (MGI:MGI:1926194)
GO-CAM causal activity model. Organism: Mus musculus.

Other statements:
- Tnip1 (located in cytoplasm) [PMID 10385526]